# UDP-N-acetylenolpyruvoylglucosamine reductase (murB, PA2977); also called UDP-N-acetylmuramate dehydrogenase

Organism: Pseudomonas aeruginosa PAO1
Location: Cytoplasm (Probable)
General function: Involved in flavin adenine dinucleotide binding
Specific function: Cell wall formation

## Pathways
Amino sugar and nucleotide sugar metabolism (pae00520); Peptidoglycan biosynthesis (pae00550)

## Metabolites
Hydrogen ion; NAD; NADH; NADP; NADPH; UDP-N-Acetyl-3-(1-carboxyvinyl)-D-glucosamine; UDP-N-acetyl-α-D-glucosamine-enolpyruvate; UDP-N-acetyl-α-D-muramate; UDP-N-Acetylmuraminate

## Gene Ontology
Function: adenyl nucleotide binding; binding; catalytic activity; FAD or FADH2 binding; nucleoside binding; oxidoreductase activity; oxidoreductase activity, acting on CH-OH group of donors; oxidoreductase activity, acting on the CH-OH group of donors, NAD or NADP as acceptor; purine nucleoside binding; UDP-N-acetylmuramate dehydrogenase activity
Process: aminoglycan metabolic process; carbohydrate metabolic process; glycosaminoglycan metabolic process; metabolic process; oxidation reduction; peptidoglycan biosynthetic process; peptidoglycan metabolic process; polysaccharide metabolic process; primary metabolic process